Organism: Mus musculus

Receptors in cell-cell communication lists:
- [this ligand] (Gap junction alpha-5 protein): listed by CellChatDB v2, NeuronChatDB; GAP signalling; cell-cell contact; Gap-junction-protein; PMID 32532966, 15094344

Ligand: Gja5
Protein name: Gap junction alpha-5 protein